Compound: Trilobine
KEGG compound C09669

Properties
- Formula: C35H34N2O5
- Exact mass: 562.2468
- Mol weight: 562.65

Cross-references
- CAS: 6138-73-4
- PubChem: 11859
- KNApSAcK: C00001926
- NIKKAJI: J8.347J
